Organism: Homo sapiens

Regulation collected from pathway and interaction resources:
- TRIM28 (Transcription intermediary factor 1-beta) regulates transcription of [this gene product] [PAZAR; PMID 17542650]

Intercellular roles and location: intracellular, ligand, secreted

Target: TCHH
Identifier: Q07283
Protein name: Trichohyalin